RHEA:38455: 1,2-di-(9Z-octadecenoyl)-glycerol + H2O = (9Z-octadecenoyl)-glycerol + (9Z)-octadecenoate + H(+)

Left side:
- 1,2-di-(9Z-octadecenoyl)-glycerol [1,2-dioleoylglycerol]: CHEBI:52323; formula C39H72O5, charge 0; SMILES CCCCCCCC/C=C\CCCCCCCC(=O)OCC(CO)OC(=O)CCCCCCC/C=C\CCCCCCCC
- H2O [water]: CHEBI:15377; formula H2O, charge 0; SMILES O
Right side:
- (9Z-octadecenoyl)-glycerol [monooleoylglycerol]: CHEBI:75937; formula C21H40O4, charge 0; SMILES *OCC(CO)O*
- (9Z)-octadecenoate [oleate]: CHEBI:30823; formula C18H33O2, charge -1; SMILES CCCCCCCC/C=C\CCCCCCCC(=O)[O-]
- H(+) [hydron]: CHEBI:15378; formula H, charge 1; SMILES [H+]
Reaction SMILES (left to right): CCCCCCCC/C=C\CCCCCCCC(=O)OCC(CO)OC(=O)CCCCCCC/C=C\CCCCCCCC.[H]O[H]>>*OCC(CO)O*.CCCCCCCC/C=C\CCCCCCCC(=O)[O-].[H+]
Status: approved, chemically balanced.
Gene Ontology function: GO:0120516 diacylglycerol lipase activity
Specific form of: a 1,2-diacylglycerol + H2O = a monoacylglycerol + a fatty acid + H(+) (RHEA:44444); di-(9Z)-octadecenoylglycerol + H2O = (9Z-octadecenoyl)-glycerol + (9Z)-octadecenoate + H(+) (RHEA:47868)
General form of 2 reaction(s):
- 1,2-di-(9Z-octadecenoyl)-glycerol + H2O = 2-(9Z-octadecenoyl)-glycerol + (9Z)-octadecenoate + H(+) (RHEA:38659)
- 1,2-di-(9Z-octadecenoyl)-glycerol + H2O = 1-(9Z-octadecenoyl)-glycerol + (9Z)-octadecenoate + H(+) (RHEA:40967)

Enzymes curated in Swiss-Prot (16 proteins, 11 organisms):
- Homo sapiens (Human): PNLIP, Pancreatic triacylglycerol lipase (P16233; physiological direction left-to-right; experimental; PMID:17401110); LIPE, Hormone-sensitive lipase (Q05469; physiological direction left-to-right; by similarity)
- Mus musculus (Mouse): Lipe, Hormone-sensitive lipase (P54310; physiological direction left-to-right; experimental; PMID:20625037, PMID:23066022); Pnlip, Pancreatic triacylglycerol lipase (Q6P8U6; physiological direction left-to-right; by similarity)
- Bos taurus (Bovine): LIPE, Hormone-sensitive lipase (P16386; physiological direction left-to-right; by similarity)
- Cavia porcellus (Guinea pig): PNLIP, Pancreatic triacylglycerol lipase (P50903; physiological direction left-to-right; by similarity)
- Equus caballus (Horse): PNLIP, Pancreatic triacylglycerol lipase (P29183; physiological direction left-to-right; by similarity)
- Felis catus (Cat) (Felis silvestris catus): PNLIP, Pancreatic triacylglycerol lipase (P83629; physiological direction left-to-right; by similarity)
- Ictidomys tridecemlineatus (Thirteen-lined ground squirrel) (Spermophilus tridecemlineatus): PNLIP, Pancreatic triacylglycerol lipase (O88354; physiological direction left-to-right; by similarity); LIPE, Hormone-sensitive lipase (Q9R101; physiological direction left-to-right; by similarity)
- Myocastor coypus (Coypu) (Mus coypus): PNLIP, Pancreatic triacylglycerol lipase (Q64425; physiological direction left-to-right; by similarity)
- Oryctolagus cuniculus (Rabbit): PNLIP, Pancreatic triacylglycerol lipase (Q02157; physiological direction left-to-right; by similarity)
- Rattus norvegicus (Rat): Lipe, Hormone-sensitive lipase (P15304; physiological direction left-to-right; by similarity); Pnlip, Pancreatic triacylglycerol lipase (P27657; physiological direction left-to-right; by similarity)
- Sus scrofa (Pig): PNLIP, Pancreatic triacylglycerol lipase (P00591; physiological direction left-to-right; by similarity); LIPE, Hormone-sensitive lipase (Q68J42; physiological direction left-to-right; by similarity)

Literature: PMID:23066022, PMID:17401110, PMID:29178188, PMID:20625037
